EC 2.4.1.17: glucuronosyltransferase (BRENDA) (part 14 of 18)

Gradinaru, D.; Minn, A.L.; Artur, Y.; Minn, A.; Heydel, J.M. Effect of oxidative stress on UDP-glucuronosyltransferases in rat astrocytes (2012), Toxicol. Lett., 213, 316-324.
Organisms: Rattus norvegicus
Substrates and products: 1-naphthol + UDP-alpha-D-glucuronate -> 1-naphthyl O-glucuronide + UDP
Inhibitors (-): significant inhibition of glucuronidation enzymatic activity in the presence of all the tested reactive oxygen species generators. Presence of higher concentrations of a reactive oxygen species generating xenobiotic compound, i.e. menadione to a concentration of 100 microM, has no inhibitory effect on glucuronidation activity
Function: physiological function (oxidative stress induces significant deleterious changes in astrocyte morphology, decreases cell viability and inhibits catalytic function of UDP-glucuronosyltransferases as a result of protein oxidation. Alternatively, in the surviving impaired astrocytes, oxidative conditions induces a significant overactivity and overexpression of xenobiotic detoxification enzymes, as adaptive response. These effects are significantly prevented by the presence of melatonin, reflected further on the glucuronidation activity and transcriptional regulation of both UGT1A6 and UGT1A7. Both catalytic properties of UDP-glucuronosyltransferases and the expression of UGT1A6, UGT1A7, NQO1 and NADPH:cytochrome P450 reductase in rat astrocytes are greatly influenced by the pro-oxidative environment)
Source tissue: astrocyte

Dong, R.H.; Fang, Z.Z.; Zhu, L.L.; Ge, G.B.; Yang, L.; Liu, Z.Y. Identification of UDP-glucuronosyltransferase isoforms involved in hepatic and intestinal glucuronidation of phytochemical carvacrol (2012), Xenobiotica, 42, 1009-1016.
Organisms: Homo sapiens
Substrates and products: carvacrol + UDP-glucuronate -> caervcrol O-glucuronate + UDP (isoform UGT1A9 is the major isozyme responsible for glucuronidation in liver microsomes, and isoform UGT1A7 plays a major role for glucuronidation in intestinal microsomes)
Inhibitors (-): propofol
IC50: 0.154 mM for propofol (substrate carvacrol, isoform UGT1A7, pH 7.4, 37°C); 0.194 mM for propofol (substrate carvacrol, isoform UGT1A9, pH 7.4, 37°C)
KM: 0.071 mM for carvacrol (isoform UGT1A3, pH 7.4, 37°C); 0.078 mM for carvacrol (isoform UGT1A9, pH 7.4, 37°C); 0.14 mM for carvacrol (isoform UGT1A6, pH 7.4, 37°C); 0.282 mM for carvacrol (isoform UGT1A7, pH 7.4, 37°C); 0.368 mM for carvacrol (isoform UGT2B7, pH 7.4, 37°C)
Localisation: microsome
Source tissue: intestine; liver
Cloning: expression in insect cell

Schwab, N.; Skopp, G. Identification and preliminary characterization of UDP-glucuronosyltransferases catalyzing formation of ethyl glucuronide (2014), Anal. Bioanal. Chem., 406, 2325-2332.
Organisms: Homo sapiens
Protein: UGT1A9 (O60656), UGT2B7 (P16662), UGT1A6 (P19224), UGT1A1 (P22309), UGT1A4 (P22310), UGT1A3 (P35503), UGT2B10 (P36537), UGT2B15 (P54855) (UGT1A9 (O60656): UGT1A9; gene UGT1A9; UGT2B7 (P16662): UGT2B7; gene UGT2B7; UGT1A6 (P19224): UGT1A6; gene UGT1A6; UGT1A1 (P22309): UGT1A1; UGT1A4 (P22310): UGT1A4; gene UGT1A4; UGT1A3 (P35503): UGT1A3; gene UGT1A3; UGT2B10 (P36537): UGT2B10; gene UGT2B10; UGT2B15 (P54855): UGT2B15; gene UGT2B15)
Natural substrates and products: UDP-glucuronate + ethanol -> UDP + ethyl beta-D-glucuronoside
Substrates and products: UDP-glucuronate + acceptor -> UDP + acceptor beta-D-glucuronoside; UDP-glucuronate + ethanol -> UDP + ethyl beta-D-glucuronoside (high activity); UDP-glucuronate + ethanol -> UDP + ethyl beta-D-glucuronoside (highest activity with enzymes UGT1A9 and UGT2B7)
Metals and ions: enzyme ion suppression
Inhibitors (-): kaempferol (the formation of ethylglucuronoside is inhibited by the flavonoids for all enzymes except for UGT2B15, mechanism-based inhibition; the formation of ethylglucuronoside is inhibited by the flavonoids for all UGT enzymes except for UGT2B15, mechanism-based inhibition; the formation of ethylglucuronoside is inhibited by the flavonoids for all UGT enzymes except for UGT2B15, mechanism-based inhibition; the formation of ethylglucuronoside is inhibited by the flavonoids for all UGT enzymes except for UGT2B15, mechanism-based inhibition; the formation of ethylglucuronoside is inhibited by the flavonoids for all UGT enzymes except for UGT2B15, mechanism-based inhibition; the formation of ethylglucuronoside is inhibited by the flavonoids for all UGT enzymes except for UGT2B15, mechanism-based inhibition; the formation of ethylglucuronoside is inhibited by the flavonoids for all UGT enzymes except for UGT2B15, mechanism-based inhibition); the formation of ethylglucuronoside is inhibited by the flavonoids kaempferol and quercetin for all enzymes except for UGT2B15, mechanism-based inhibition; quercetin (the formation of ethylglucuronoside is inhibited by the flavonoids for all enzymes except for UGT2B15, mechanism-based inhibition; the formation of ethylglucuronoside is inhibited by the flavonoids for all UGT enzymes except for UGT2B15, mechanism-based inhibition; the formation of ethylglucuronoside is inhibited by the flavonoids for all UGT enzymes except for UGT2B15, mechanism-based inhibition; the formation of ethylglucuronoside is inhibited by the flavonoids for all UGT enzymes except for UGT2B15, mechanism-based inhibition; the formation of ethylglucuronoside is inhibited by the flavonoids for all UGT enzymes except for UGT2B15, mechanism-based inhibition; the formation of ethylglucuronoside is inhibited by the flavonoids for all UGT enzymes except for UGT2B15, mechanism-based inhibition; the formation of ethylglucuronoside is inhibited by the flavonoids for all UGT enzymes except for UGT2B15, mechanism-based inhibition)
Ki: 0.002 mM for quercetin (pH 7.4, 37°C, enzyme UGT1A1); 0.0099 mM for kaempferol (pH 7.4, 37°C, enzyme UGT2B10); 0.0112 mM for kaempferol (pH 7.4, 37°C, enzyme UGT2B7); 0.015 mM for quercetin (pH 7.4, 37°C, enzyme UGT1A3); 0.0301 mM for quercetin (pH 7.4, 37°C, enzyme UGT1A9); 0.0326 mM for kaempferol (pH 7.4, 37°C, enzyme UGT1A6); 0.0372 mM for kaempferol (pH 7.4, 37°C, enzyme UGT1A1); 0.044 mM for kaempferol (pH 7.4, 37°C, enzyme UGT1A9); 0.0623 mM for kaempferol (pH 7.4, 37°C, enzyme UGT1A3); 0.0711 mM for quercetin (pH 7.4, 37°C, enzyme UGT1A6); 0.0931 mM for quercetin (pH 7.4, 37°C, enzyme UGT2B10); 0.1132 mM for quercetin (pH 7.4, 37°C, enzyme UGT1A4)
IC50: 0.003 mM for quercetin (pH 7.4, 37°C, enzyme UGT1A1); 0.0104 mM for kaempferol (pH 7.4, 37°C, enzyme UGT2B10); 0.0138 mM for kaempferol (pH 7.4, 37°C, enzyme UGT2B7); 0.0149 mM for kaempferol (pH 7.4, 37°C, enzyme UGT1A6); 0.0178 mM for quercetin (pH 7.4, 37°C, enzyme UGT1A3); 0.0252 mM for kaempferol (pH 7.4, 37°C, enzyme UGT1A3); 0.0336 mM for kaempferol (pH 7.4, 37°C, enzyme UGT1A1); 0.0379 mM for quercetin (pH 7.4, 37°C, enzyme UGT1A9); 0.0385 mM for kaempferol (pH 7.4, 37°C, enzyme UGT1A9); 0.109 mM for quercetin (pH 7.4, 37°C, enzyme UGT1A4); 0.1526 mM for quercetin (pH 7.4, 37°C, enzyme UGT1A6)
KM: Michaelis-Menten kinetics, overview; 8.03 mM for ethanol (pH 7.4, 37°C, enzyme UGT2B15); 10.33 mM for ethanol (pH 7.4, 37°C, enzyme UGT1A1); 12.05 mM for ethanol (pH 7.4, 37°C, enzyme UGT1A4); 21.46 mM for ethanol (pH 7.4, 37°C, enzyme UGT1A6); 26.17 mM for ethanol (pH 7.4, 37°C, enzyme UGT1A9); 32.41 mM for ethanol (pH 7.4, 37°C, enzyme UGT2B7); 35.07 mM for ethanol (pH 7.4, 37°C, enzyme UGT2B10); 40.04 mM for ethanol (pH 7.4, 37°C, enzyme UGT1A3)
Specific activity: Vmax values for all enzymes with ethanol
Function: evolution (UGT enzymes are genetically polymorphic)
Localisation: microsome
Source tissue: commercial preparation (recombinant)
pH optimum: 7.4 (assay at)
Temperature optimum: 37 °C (assay at)
Names used: UDP-glucuronosyltransferase; UGT1A1; UGT1A3; UGT1A4; UGT1A6; UGT1A9; UGT2B10; UGT2B15; UGT2B7

Yuan, L.; Qian, S.; Xiao, Y.; Sun, H.; Zeng, S. Homo- and hetero-dimerization of human UDP-glucuronosyltransferase 2B7 (UGT2B7) wild type and its allelic variants affect zidovudine glucuronidation activity (2015), Biochem. Pharmacol., 95, 58-70.
Organisms: Homo sapiens
Protein: UGT2B7 (P16662) (gene UGT2B7)
Natural substrates and products: UDP-glucuronate + estriol -> UDP + estriol beta-D-glucuronoside
Substrates and products: UDP-glucuronate + zidovudine -> UDP + zidovudine O-beta-D-glucuronoside
Metals and ions: Mg2+ (required)
KM: 0.508 mM for zidovudine (pH 7.4, 37°C, recombinant HA-tagged wild-type dimer); 0.519 mM for zidovudine (pH 7.4, 37°C, recombinant CFP-tagged mutant H268Y dimer); 0.534 mM for zidovudine (pH 7.4, 37°C, recombinant HA-tagged mutant A71S dimer); 0.54 mM for zidovudine (pH 7.4, 37°C, recombinant dimer of CFP-tagged H268Y and HA-tagged D398N mutant monomers); 0.57 mM for zidovudine (pH 7.4, 37°C, recombinant HA-tagged mutant H268Y dimer); 0.589 mM for zidovudine (pH 7.4, 37°C, recombinant dimer of CFP-tagged A71S and HA-tagged D398N mutant monomers); 0.605 mM for zidovudine (pH 7.4, 37°C, recombinant CFP-tagged wild-type dimer); 0.605 mM for zidovudine (pH 7.4, 37°C, recombinant dimer of CFP-tagged wild-type and HA-tagged D398N mutant monomers); 0.609 mM for zidovudine (pH 7.4, 37°C, recombinant dimer of CFP-tagged A71S and HA-tagged H268Y mutant monomers); 0.634 mM for zidovudine (pH 7.4, 37°C, recombinant CFP-tagged mutant A71S dimer); 0.706 mM for zidovudine (pH 7.4, 37°C, recombinant dimer of CFP-tagged wild-type and HA-tagged A71S mutant monomers); 0.841 mM for zidovudine (pH 7.4, 37°C, recombinant dimer of CFP-tagged wild-type and HA-tagged H268Y mutant monomers)
Function: physiological function (UGT2B7 is one of the most important UGTs that glucuronidates abundant endobiotics and xenobiotics, such as estriol, morphine, and anticancer drugs)
Localisation: membrane; microsome
Variants: A71S (naturally occuring mutation, non-synonymous single nucleotide polymorphism); D398N (naturally occuring mutation, non-synonymous single nucleotide polymorphism); H268Y (naturally occuring mutation, non-synonymous single nucleotide polymorphism); protein-protein interactions among UGT2B7 allozymes wild-type, A71S, H268Y and D398N, by performing a systematic quantitative fluorescence resonance energy transfer (FRET) analysis in combination with co-immunoprecipitation assay, UGT2B7 allozymes form homo- and hetero-dimers and show distinct features in donor-acceptor distances. Both codon 71 and codon 268 in the N-terminal domain are involved in the dimeric interaction. Coimmunoprecipitation experiments also prove that UGT2B7 allozymes form stable dimers. An increase in activity is observed when wild-type hetero-dimerized with A71S compared with homo-dimers, while both H268Y and D398N impair the activity of WT and A71S by forming hetero-dimers. In addition, zidovudine glucuronidation activity is associated with FRET distance
Subunits: UGT2B7 forms oligomers that affect its enzymatic activity. Proteinprotein interactions among UGT2B7 allozymes wild-type, A71S, H268Y and D398N, by performing a systematic quantitative fluorescence resonance energy transfer (FRET) analysis in combination with co-immunoprecipitation assay, UGT2B7 allozymes form homo- and hetero-dimers and show distinct features in donoracceptor distances. Both codon 71 and codon 268 in the N-terminal domain are involved in the dimeric interaction. Coimmunoprecipitation experiments also prove that UGT2B7 allozymes form stable dimers
pH optimum: 7.4 (assay at)
Temperature optimum: 37 °C (assay at)
Cloning: gene UGT2B7, DNA and amino acid sequence determination and analysis, genotyping, three non-synonymous single nucleotide polymorphisms are identified, expression of CFP-tagged, YFP-tagged and HA-tagged UGT2B7 wild-type and mutant allozymes in Spodoptera frugiperda Sf9 cells via baculovirus transfection
Purification: HA-tagged UGT2B7 wild-type and mutant allozymes in Spodoptera frugiperda Sf9 cells by hemagglutinin immunoaffinity chromatography
Names used: UDP-glucuronosyltransferase 2B7; UGT2B7

Bock, K.W. Roles of human UDP-glucuronosyltransferases in clearance and homeostasis of endogenous substrates, and functional implications (2015), Biochem. Pharmacol., 96, 77-82.
Organisms: Homo sapiens
Protein: UGT1A9 (O60656), UGT2B11 (O75310), UGT2B17 (O75795), UGT2B4 (P06133), UGT2B7 (P16662), UGT1A6 (P19224), UGT1A1 (P22309), UGT1A4 (P22310), UGT1A3 (P35503), UGT1A5 (P35504), UGT2B10 (P36537), UGT2B15 (P54855), UGT2A3 (Q6UWM9), UGT2B28 (Q9BY64), UGT1A7 (Q9HAW7), UGT1A10 (Q9HAW8), UGT1A8 (Q9HAW9), UGT2A1 (Q9Y4X1) (gene UGT2A2; UGT1A9 (O60656): UGT1A9; gene UGT1A9; UGT2B11 (O75310): UGT2B11; gene UGT2B11; UGT2B17 (O75795): UGT2B17; gene UGT2B17; UGT2B4 (P06133): UGT2B4; gene UGT2B4; UGT2B7 (P16662): UGT2B7; gene UGT2B7; UGT1A6 (P19224): UGT1A6; gene UGT1A6; UGT1A1 (P22309): UGT1A1; gene UGT1A1; UGT1A4 (P22310): UGT1A4; gene UGT1A4; UGT1A3 (P35503): UGT1A3; gene UGT1A3; UGT1A5 (P35504): UGT1A5; gene UGT1A5; UGT2B10 (P36537): UGT2B10; gene UGT2B10; UGT2B15 (P54855): UGT2B15; gene UGT2B15; UGT2A3 (Q6UWM9): UGT2A3; gene UGT2A3; UGT2B28 (Q9BY64): UGT2B28; gene UGT2B28; UGT1A7 (Q9HAW7): UGT1A7; gene UGT1A7; UGT1A10 (Q9HAW8): UGT1A10; gene UGT1A10; UGT1A8 (Q9HAW9): UGT1A8; gene UGT1A8; UGT2A1 (Q9Y4X1): UGT2A1; gene UGT2A1)
Substrates and products: the enzyme UGT2B4 is also active with bile acids; UDP-alpha-D-glucuronate + chloramphenicol -> UDP + chloramphenicol beta-D-glucuronide; UDP-alpha-D-glucuronate + sorafenib -> UDP + ?; UDP-D-glucuronate + nicotine -> UDP + ?; UDP-glucuronate + (S)-oxazepam -> UDP + (S)-oxazepam beta-D-glucuronoside; UDP-glucuronate + 1,25-dihydroxyergocalciferol -> UDP + 1,25-dihydroxyergocalciferol beta-D-glucuronoside; UDP-glucuronate + 1-hydroxypyrene -> UDP + 1-hydroxypyrene beta-D-glucuronoside; UDP-glucuronate + 12-hydroxyeicosatetraenoic acid -> UDP + 12-hydroxyeicosatetraenoyl beta-D-glucuronoside; UDP-glucuronate + 12-hydroxyeicosatetraenoic acid -> UDP + 12-hydroxyeicosatetraenoyl-beta-D-glucuronoside; UDP-glucuronate + 15-hydroxyeicosatetraenoic acid -> UDP + 15-hydroxyeicosatetraenoyl beta-D-glucuronoside; UDP-glucuronate + 15-hydroxyeicosatetraenoic acid -> UDP + 15-hydroxyeicosatetraenoyl-beta-D-glucuronoside; UDP-glucuronate + 20-hydroxyeicosatetraenoic acid -> UDP + 20-hydroxyeicosatetraenoyl beta-D-glucuronoside; UDP-glucuronate + 25-hydroxyergocalciferol -> UDP + 25-hydroxyergocalciferol beta-D-glucuronoside; UDP-glucuronate + 4-hydroxyestradiol -> UDP + 4-hydroxyestradiol beta-D-glucuronoside; UDP-glucuronate + 4-hydroxyretinoic acid -> UDP + 4-hydroxyretinoic acid beta-D-glucuronoside (mainly conjugated by UGT2B7); UDP-glucuronate + 5-hydroxytryptophol -> UDP + 5-hydroxy-tryptophol beta-D-glucuronoside; UDP-glucuronate + 5-hydroxytryptophol -> UDP + 5-hydroxytryptophol beta-D-glucuronoside (mucosal serotonin and its metabolite 5-hydroxytryptophol are solely conjugated by UGT1A6); UDP-glucuronate + 7-ethyl-10-hydroxy-camptothecin -> UDP + 7-ethyl-10-hydroxy-camptothecin beta-D-glucuronoside (i.e. SN-38, an active metabolite of irinotecan); UDP-glucuronate + all-trans-retinoic acid -> UDP + all-trans-retinoic acid beta-D-glucuronoside (mainly conjugated by UGT2B7); UDP-glucuronate + amitryptiline -> UDP + amitryptiline beta-D-glucuronoside; UDP-glucuronate + androstanediol -> UDP + androstanediol beta-D-glucuronoside; UDP-glucuronate + bilirubin -> UDP + bilirubin beta-D-glucuronoside; UDP-glucuronate + carvedilol -> UDP + carvedilol beta-D-glucuronoside; UDP-glucuronate + chenodeoxycholic acid -> UDP + chenodeoxycholic acid 24-beta-D-glucuronoside; UDP-glucuronate + citronellol -> UDP + citronellol beta-D-glucuronoside; UDP-glucuronate + deferiprone -> UDP + deferiprone beta-D-glucuronoside; UDP-glucuronate + diclofenac -> UDP + diclofenac beta-D-glucuronoside; UDP-glucuronate + dihydrotestosterone -> UDP + dihydrotestosterone beta-D-glucuronoside; UDP-glucuronate + diphenhydramine -> UDP + diphenhydramine beta-D-glucuronoside; UDP-glucuronate + dopamine -> UDP + dopamine beta-D-glucuronoside; UDP-glucuronate + epirubicin -> UDP + epirubicin beta-D-glucuronoside; UDP-glucuronate + estradiol -> UDP + estradiol beta-D-glucuronoside; UDP-glucuronate + estradiol -> UDP + estradiol beta-D-glucuronoside (the enzyme UGT1A9 is active with estrogens); UDP-glucuronate + estrone -> UDP + estrone beta-D-glucuronoside; UDP-glucuronate + ethinylestradiol -> UDP + ethinylestradiol beta-D-glucuronoside; UDP-glucuronate + etoposide -> UDP + etoposide beta-D-glucuronoside; UDP-glucuronate + flavopiridol -> UDP + flavopiridol beta-D-glucuronoside; UDP-glucuronate + hyodeoxycholic acid -> UDP + hyodeoxycholoyl beta-D-glucuronoside; UDP-glucuronate + imipramine -> UDP + imipramine beta-D-glucuronoside; UDP-glucuronate + ketotifen -> UDP + ketotifenbeta-D-glucuronoside; UDP-glucuronate + L-thyroxine -> UDP + L-thyroxyl beta-D-glucuronoside; UDP-glucuronate + L-thyroxine -> UDP + L-thyroxyl beta-D-glucuronoside (UGT1A1 and UGT1A3 are the major UGTs glucuronidating T4 at the hydroxyl and carboxyl groups, respectively); UDP-glucuronate + lamotrigine -> UDP + lamotrigine beta-D-glucuronoside; UDP-glucuronate + leukotriene B4 -> UDP + leukotriene B4 beta-D-glucuronoside; UDP-glucuronate + lorazepam -> UDP + lorazepam beta-D-glucuronoside
Substrates and products: UDP-glucuronate + mycophenolic acid -> UDP + mycophenolic acid beta-D-glucuronoside; UDP-glucuronate + mycophenolic acid -> UDP + mycophenoloyl beta-D-glucuronoside; UDP-glucuronate + naproxen -> UDP + naproxen beta-D-glucuronoside; UDP-glucuronate + olanzapine -> UDP + olanzapine beta-D-glucuronoside; UDP-glucuronate + paracetamol -> UDP + paracetamol beta-D-glucuronoside; UDP-glucuronate + pregnan-3,17-diol -> UDP + pregnan-3,17-diol beta-D-glucuronoside; UDP-glucuronate + propofol -> UDP + propofol beta-D-glucuronoside; UDP-glucuronate + quercetin -> UDP + quercetin beta-D-glucuronoside; UDP-glucuronate + serotonin -> UDP + serotonin beta-D-glucuronoside (mucosal serotonin and its metabolite 5-hydroxytryptophol are solely conjugated by UGT1A6); UDP-glucuronate + tacrolimus -> UDP + tacrolimus beta-D-glucuronoside; UDP-glucuronate + tamoxifen -> UDP + tamoxifen beta-D-glucuronoside; UDP-glucuronate + Telmisartan -> UDP + Telmisartan beta-D-glucuronoside; UDP-glucuronate + testosterone -> UDP + testosterone beta-D-glucuronoside; UDP-glucuronate + thymol -> UDP + thymol beta-D-glucuronoside; UDP-glucuronate + trifluperazine -> UDP + trifluperazine; UDP-glucuronate + vorinostat -> UDP + vorinostat beta-D-glucuronoside; UDP-glucuronate + zidovudine -> UDP + zidovudine beta-D-glucuronoside
Function: evolution (feedback loops between endobiotic UGT substrates and their transcription factors suggest an important role of their glucuronidation in evolution); malfunction (due to frequent haplotype blocks within the UGT1 gene locus, the Gilbert variant UGT1A1*28 is often associated with polymorphisms of UGT1A6. Rare hyperserotoninemia mimicking carcinoid syndrome may be due to the linked dual polymorphisms of UGT1A1 and UGT1A6); malfunction (life saving function of bilirubin glucuronidation is obvious from death of children carrying the UGT1A1-deficient Crigler-Najjar syndrome, type 1 genotype. Excessive serum bilirubin levels leading to brain damage in neonates are prevented by induction of UGT1A1, the sole enzyme conjugating bilirubin. Reduced L-thyroxine (T4)glucuronidation in carriers of the Gilbert genotype UGT1A1*28 substantiates a role for UGT1A1 in T4 glucuronidation. Due to frequent haplotype blocks within the UGT1 gene locus, the Gilbert variant UGT1A1*28 is often associated with polymorphisms of UGT1A6. Rare hyperserotoninemia mimicking carcinoid syndrome may be due to the linked dual polymorphisms of UGT1A1 and UGT1A6); metabolism (feedback loops between endobiotic UGT substrates and their transcription factors suggest an important role of their glucuronidation in evolution); metabolism (feedback loops between endobiotic UGT substrates and their transcription factors suggest an important role of their glucuronidation in evolution. AhR- and Nrf2-binding domains, termed XRE (xenobiotic responsive element) and ARE (antioxidant responsive element), respectively, are identified in the regulatory region of UGT1A1 and UGT1A6. The neurotransmitter serotonin is also solely glucuronidated by the human UGT1A6, which is highly expressed in the stomach and intestine. Serotonin exhibits a variety of functions in the gastrointestinal tract including gastrointestinal motility, mucosal growth/maintenance and intestinal inflammation); physiological function (human UDP-glucuronosyltransferases are major phase II enzymes in the drug metabolism system, they also have a role in clearance and homeostasis of endogenous substrates, UGTs are often involved in detoxification of endobiotic CYP metabolites. Species- and tissue/cell-dependent regulation of UGT expression by ligand-activated transcription factors is often involved in endobiotic homeostasis. All UGT1 family members appear to be controlled by the AhR transcription factor. Bilirubin and 20-hydroxyeicosatetraenoic acid act as activators of transcription factors that regulate UGT expression, and are involved in important feedback loops); physiological function (human UDP-glucuronosyltransferases are major phase II enzymes in the drug metabolism system, they also have a role in clearance and homeostasis of endogenous substrates, UGTs are often involved in detoxification of endobiotic CYP metabolites. Species- and tissue/cell-dependent regulation of UGT expression by ligand-activated transcription factors is often involved in endobiotic homeostasis. All UGT1 family members appear to be controlled by the AhR transcription factor. Bilirubin and 20-hydroxyeicosatetraenoic acid act as activators of transcription factors that regulate UGT expression, and are involved in important feedback loops, proposed feedback loop between bilirubin, AhR and AhR-controlled UGT1A1. UGT1A1 is the sole enzyme conjugating bilirubin. AhR- and Nrf2-binding domains, termed XRE (xenobiotic responsive element) and ARE (antioxidant responsive element), respectively, are identified in the regulatory region of UGT1A1 and UGT1A6); physiological function (human UDP-glucuronosyltransferases are major phase II enzymes in the drug metabolism system, they also have a role in clearance and homeostasis of endogenous substrates, UGTs are often involved in detoxification of endobiotic CYP metabolites. Species- and tissue/cell-dependent regulation of UGT expression by ligand-activated transcription factors is often involved in endobiotic homeostasis. All UGT1 family members appear to be controlled by the AhR transcription factor. Bilirubin and 20-hydroxyeicosatetraenoic acid act as activators of transcription factors that regulate UGT expression, and are involved in important feedback loops. In the intestine, L-thyroxine is conjugated by UGT1A8 and UGT1A10 suggesting first-pass metabolism of oral L-thyronine, although UGT1A1 and UGT1A3 are the major UGTs glucuronidating T4 at the hydroxyl and carboxyl groups, respectively)
Function: physiological function (human UDP-glucuronosyltransferases are major phase II enzymes in the drug metabolism system, they also have a role in clearance and homeostasis of endogenous substrates, UGTs are often involved in detoxification of endobiotic CYP metabolites. Species- and tissue/cell-dependent regulation of UGT expression by ligand-activated transcription factors is often involved in endobiotic homeostasis. All UGT1 family members appear to be controlled by the AhR transcription factor. Bilirubin and 20-hydroxyeicosatetraenoic acid act as activators of transcription factors that regulate UGT expression, and are involved in important feedback loops. The family 2 member UGT2B7 is regulated by Nrf2, but not by the AhR. UGT1A9- and UGT2B7-mediated detoxification of 20-hydroxyeicosatetraenoic acid to prevent hypertension. UGT1A9 and UGT2B7 appear to be major UGT enzymes responsible for 20-hydroxyeicosatetraenoic acid and leukotriene B4 glucuronidation); physiological function (human UDP-glucuronosyltransferases are major phase II enzymes in the drug metabolism system, they also have a role in clearance and homeostasis of endogenous substrates, UGTs are often involved in detoxification of endobiotic CYP metabolites. Species- and tissue/cell-dependent regulation of UGT expression by ligand-activated transcription factors is often involved in endobiotic homeostasis. All UGT1 family members appear to be controlled by the AhR transcription factor. Bilirubin and 20-hydroxyeicosatetraenoic acid act as activators of transcription factors that regulate UGT expression, and are involved in important feedback loops. UGT1A9- and UGT2B7-mediated detoxification of 20-hydroxyeicosatetraenoic acid to prevent hypertension. UGT1A9 and UGT2B7 appear to be major UGT enzymes responsible for 20-hydroxyeicosatetraenoic acid and leukotriene B4 glucuronidation); physiological function (human UDP-glucuronosyltransferases are major phase II enzymes in the drug metabolism system, they also have a role in clearance and homeostasis of endogenous substrates, UGTs are often involved in detoxification of endobiotic CYP metabolites. Species- and tissue/cell-dependent regulation of UGT expression by ligand-activated transcription factors is often involved in endobiotic homeostasis. All UGT1 family members appear to be controlled by the AhR transcription factor. Bilirubin and 20-hydroxyeicosatetraenoic acid act as activators of transcription factors that regulate UGT expression, and are involved in important feedback loops. UGT2B28 is involved in estradiol and testosterone glucuronidation in a variety of tissues including breast cells); physiological function (human UDP-glucuronosyltransferases are major phase II enzymes in the drug metabolism system, they also have a role in clearance and homeostasis of endogenous substrates. Species- and tissue/cell-dependent regulation of UGT expression by ligand-activated transcription factors is often involved in endobiotic homeostasis. All UGT1 family members appear to be controlled by the AhR transcription factor. Bilirubin and 20-hydroxyeicosatetraenoic acid act as activators of transcription factors that regulate UGT expression, and are involved in important feedback loops)
Expression: down-regulated (all-trans-retinoic acid appears to downregulate UGT2B7 expression); up-regulated (bilirubin and 20-hydroxyeicosatetraenoic acid act as activators of transcription factors that regulate UGT expression, and are involved in important feedback loops); up-regulated (bilirubin and 20-hydroxyeicosatetraenoic acid act as activators of transcription factors that regulate UGT expression, and are involved in important feedback loops. Induction of UGT1A1 in keratinocytes by UV radiation-generated 6-formylindolo[3,2-b]carbazole, which is a potent activator of AhR transcription factor. Induction of UGT1A1 in the neonatal period is controlled in part by a cluster of 6 transcription factor response elements, termed gtPBREM (phenobarbital-responsive enhancer module) binding CAR, PXR, AhR, NRF2, PPARa and glucocorticoid receptor); up-regulated (bilirubin and 20-hydroxyeicosatetraenoic acid act as activators of transcription factors that regulate UGT expression, and are involved in important feedback loops. Intestinal UGT1A6 expression and serotonin glucuronidation is induced by activation of the AhR and Nrf2, the genetically-linked master regulator of the antioxidant response)
Source tissue: brain (for example in the nucleus bulbosus of the olfactory system); breast; Caco-2 cell; colon (high expression level of UGT1A6); gastrointestinal tract; intestine; keratinocyte; liver; liver (strong expression of UGT2B4 in human fetal liver); olfactory tissue; small intestine (high expression level of UGT1A6); stellate cell; stomach (high expression level of UGT1A6)
Application: diagnostics (androgen glucuronidation by UGT2B17 is particularly interesting in doping control)
Names used: UGT; UGT1A1; UGT1A10; UGT1A3; UGT1A4; UGT1A5; UGT1A6; UGT1A7; UGT1A8; UGT1A9; UGT2A1; UGT2A2; UGT2A3; UGT2B10; UGT2B11; UGT2B15; UGT2B17; UGT2B28; UGT2B4; UGT2B7

Higashi, E.; Ando, A.; Iwano, S.; Murayama, N.; Yamazaki, H.; Miyamoto, Y. Hepatic microsomal UDP-glucuronosyltransferase (UGT) activities in the microminipig (2014), Biopharm. Drug Dispos., 35, 313-320.
Organisms: Canis lupus familiaris, Homo sapiens, Macaca fascicularis, Mus musculus, Rattus norvegicus, Sus scrofa
Protein: beagle dogs [Canis lupus familiaris]; UGT1A9 (O60656), UGT2B7 (P16662), UGT1A6 (P19224), UGT1A1 (P22309), UGT1A4 (P22310) (UGT1A9 (O60656): gene UGT1A9; UGT2B7 (P16662): gene UGT2B7; UGT1A6 (P19224): gene UGT1A6; UGT1A1 (P22309): gene UGT1A1; UGT1A4 (P22310): gene UGT1A4) [Homo sapiens]; cynomolgus monkeys [Macaca fascicularis]; ICR mice [Mus musculus]; SD rats [Rattus norvegicus]; Yucatan minipig [Sus scrofa]
Substrates and products: 3'-azido-3'-deoxythymidine-glucuronidation activity is low in the microminipig compared with humans, morphine-3-glucuronidation activity in the microminipig is higher than that in humans [Sus scrofa, Homo sapiens]; no activity with imipramine [Canis lupus familiaris]; UDP-glucuronate + 17-beta-estradiol -> UDP + 17-beta-estradiol 3-beta-D-glucuronoside [Mus musculus, Rattus norvegicus, Canis lupus familiaris, Macaca fascicularis, Homo sapiens]; UDP-glucuronate + 17-beta-estradiol -> UDP + 17-beta-estradiol 3-beta-D-glucuronoside (high levels of estradiol-3-glucuronidation in microsomes of 1-day-old microminipigs) [Sus scrofa]; UDP-glucuronate + 3'-azido-3'-deoxythymidine -> UDP + 3'-azido-3'-deoxythymidine beta-D-glucuronoside [Mus musculus, Rattus norvegicus, Sus scrofa, Canis lupus familiaris, Macaca fascicularis, Homo sapiens]; UDP-glucuronate + imipramine -> UDP + imipramine N-beta-D-glucuronoside [Sus scrofa]; UDP-glucuronate + imipramine -> UDP + imipramine N-beta-D-glucuronoside (specific substrate of UGT1A4) [Homo sapiens]; UDP-glucuronate + morphine -> UDP + morphine 3-beta-D-glucuronoside [Mus musculus, Rattus norvegicus, Sus scrofa, Canis lupus familiaris, Macaca fascicularis, Homo sapiens]; UDP-glucuronate + morphine -> UDP + morphine 3-beta-D-glucuronoside (morphine-3-glucuronidation is a marker of conjugation by human UGT2B7) [Homo sapiens]; UDP-glucuronate + propofol -> UDP + propofol beta-D-glucuronoside [Mus musculus, Rattus norvegicus, Sus scrofa, Canis lupus familiaris, Macaca fascicularis, Homo sapiens]; UDP-glucuronate + serotonin -> UDP + serotonin beta-D-glucuronoside [Mus musculus, Rattus norvegicus, Sus scrofa, Canis lupus familiaris, Macaca fascicularis, Homo sapiens]
Metals and ions: Mg2+ (required) [Mus musculus, Rattus norvegicus, Sus scrofa, Canis lupus familiaris, Macaca fascicularis, Homo sapiens]
Specific activity: hepatic UGTactivity with selective substrates of human in the microminipig compared to those in humans and other experimental animals, overview. Estradiol-3-glucuronidation activity is higher in the microminipig than in humans and the other animals, serotonin glucuronide formation activity is 20-55fold higher in mouse and rat liver microsomes than in microsomes from the other animals. Glucuronidation activities are 2fold higher in microminipig microsomes than in human, dog or monkey microsomes, overview [Mus musculus, Rattus norvegicus, Canis lupus familiaris, Macaca fascicularis]; hepatic UGTactivity with selective substrates of human in the microminipig compared to those in humans and other experimental animals, overview. Estradiol-3-glucuronidation activity is higher in the microminipig than in humans and the other animals, serotonin glucuronide formation activity is 20-55fold higher in mouse and rat liver microsomes than in microsomes from the other animals. Glucuronidation activities are 2fold higher in microminipig microsomes than in human, dog or monkey microsomes, overview. 3'-Azido-3'-deoxythymidine glucuronidation is approximately 26fold lower in microminipig microsomes than in human microsomes [Sus scrofa, Homo sapiens]
Function: evolution (UGTs have been divided into two families: UGT1 and UGT2, based on similarities between their amino acid sequences and gene organization. Hepatic UGTactivity in the microminipig compared to those in humans and other experimental animals. Estradiol-3-glucuronidation activity is higher in the microminipig than in humans and other animals, serotonin glucuronide formation activity is 20-55fold higher in mouse and rat liver microsomes than in microsomes from the other animals. Glucuronidation activities are 2fold higher in microminipig microsomes than in human, dog or monkey microsomes, overview) [Mus musculus, Rattus norvegicus, Sus scrofa, Canis lupus familiaris, Macaca fascicularis, Homo sapiens]; physiological function (glucuronidation catalysed by UDP-glucuronosyltransferase is an important pathway in the metabolism of xenobiotics and endogenous compounds) [Mus musculus, Rattus norvegicus, Sus scrofa, Canis lupus familiaris, Macaca fascicularis, Homo sapiens]
Localisation: microsome [Mus musculus, Rattus norvegicus, Sus scrofa, Canis lupus familiaris, Macaca fascicularis, Homo sapiens]
Source tissue: liver [Mus musculus, Rattus norvegicus, Canis lupus familiaris, Macaca fascicularis, Homo sapiens]; liver (UGT activities in the microminipig are similar to those in the minipig) [Sus scrofa]
pH optimum: 7.4 (assay at) [Mus musculus, Rattus norvegicus, Sus scrofa, Canis lupus familiaris, Macaca fascicularis, Homo sapiens]
Temperature optimum: 37 °C (assay at) [Mus musculus, Rattus norvegicus, Sus scrofa, Canis lupus familiaris, Macaca fascicularis, Homo sapiens]
Names used: UDP-glucuronosyltransferase [Mus musculus, Rattus norvegicus, Sus scrofa, Canis lupus familiaris, Macaca fascicularis, Homo sapiens]; UGT [Mus musculus, Rattus norvegicus, Sus scrofa, Canis lupus familiaris, Macaca fascicularis, Homo sapiens]; UGT1A1 [Homo sapiens]; UGT1A4 [Homo sapiens]; UGT1A6 [Homo sapiens]; UGT1A9 [Homo sapiens]; UGT2B7 [Homo sapiens]